Pyridoxine 5'-phosphate biosynthesis in Shigella sonnei (strain Ss046)

Class: Cofactor biosynthesis

Sub-pathway: pyridoxine 5'-phosphate from D-erythrose 4-phosphate
Step 1 of 5: D-erythrose-4-phosphate dehydrogenase, gene epd (SSON_3079), UniProt Q3YXU5, EC 1.2.1.72
  D-erythrose 4-phosphate + NAD(+) + H2O = 4-phospho-D-erythronate + NADH + 2 H(+) [RHEA:12056]
  Location: Cytoplasm
  Evidence for the pathway: by sequence model
Step 2 of 5: Erythronate-4-phosphate dehydrogenase, gene pdxB (SSON_2378), UniProt Q3YZP1, EC 1.1.1.290
  4-phospho-D-erythronate + NAD(+) = (R)-3-hydroxy-2-oxo-4-phosphooxybutanoate + NADH + H(+) [RHEA:18829]
  Location: Cytoplasm
  Function: Catalyzes the oxidation of erythronate-4-phosphate to 3-hydroxy-2-oxo-4-phosphonooxybutanoate.
  Evidence for the pathway: by sequence model
Step 3 of 5: Phosphoserine aminotransferase, gene serC (SSON_0908), UniProt Q3Z3L5, EC 2.6.1.52
  O-phospho-L-serine + 2-oxoglutarate = 3-phosphooxypyruvate + L-glutamate [RHEA:14329]
  4-(phosphooxy)-L-threonine + 2-oxoglutarate = (R)-3-hydroxy-2-oxo-4-phosphooxybutanoate + L-glutamate [RHEA:16573]
  Cofactors: pyridoxal 5'-phosphate
  Location: Cytoplasm
  Function: Catalyzes the reversible conversion of 3-phosphohydroxypyruvate to phosphoserine and of 3-hydroxy-2-oxo-4-phosphonooxybutanoate to phosphohydroxythreonine.
  Evidence for the pathway: by sequence model
Step 4 of 5: 4-hydroxythreonine-4-phosphate dehydrogenase, gene pdxA (SSON_0060), UniProt Q3Z5V7, EC 1.1.1.262
  4-(phosphooxy)-L-threonine + NAD(+) = 3-amino-2-oxopropyl phosphate + CO2 + NADH [RHEA:32275]
  Cofactors: Zn(2+), Mg(2+), Co(2+)
  Location: Cytoplasm
  Function: Catalyzes the NAD(P)-dependent oxidation of 4-(phosphooxy)-L-threonine (HTP) into 2-amino-3-oxo-4-(phosphooxy)butyric acid which spontaneously decarboxylates to form 3-amino-2-oxopropyl phosphate (AHAP).
  Evidence for the pathway: by sequence model
Step 5 of 5: Pyridoxine 5'-phosphate synthase, gene pdxJ (SSON_2688), UniProt Q3YYV2, EC 2.6.99.2
  3-amino-2-oxopropyl phosphate + 1-deoxy-D-xylulose 5-phosphate = pyridoxine 5'-phosphate + phosphate + 2 H2O + H(+) [RHEA:15265]
  Location: Cytoplasm
  Function: Catalyzes the complicated ring closure reaction between the two acyclic compounds 1-deoxy-D-xylulose-5-phosphate (DXP) and 3-amino-2-oxopropyl phosphate (1-amino-acetone-3-phosphate or AAP) to form pyridoxine 5'-phosphate (PNP) and inorganic phosphate.
  Evidence for the pathway: by sequence model
